MTMR10 (myotubularin related protein 10)
Signalling relations curated in SPIKE. Organism: Homo sapiens.

- Interacts with: SMAD9 (Y2H) [PMID 15231748]; SMAD5 (Y2H) [PMID 15231748]